EC 2.5.1.59: protein geranylgeranyltransferase type I (BRENDA) (part 2 of 4)
Reaction: geranylgeranyl diphosphate + protein-cysteine = S-geranylgeranyl-protein + diphosphate

Wilson, A.L.; Erdman, R.A.; Castellano, F.; Maltese, W.A. Prenylation of Rab8 GTPase by type I and type II geranylgeranyl transferases (1998), Biochem. J., 333, 497-504.
Organisms: Rattus norvegicus
Substrates and products: geranylgeranyl diphosphate + protein-cysteine -> S-geranylgeranyl-protein + diphosphate (the Rab protein Rab8-GTPase, which ends with a Cys-Val-Leu-Leu motif is able to serve as a substrate for either geranylgeranyl transferase I and II, but modified predominantly by geranylgeranyl transferase II, Y78D mutation selective prevents prenylation of Rab8 by geranylgeranyl transferase II, but not geranylgeranyltransferaseI)
Inhibitors (-): GGTI-297; GGTI-298

Reid, T.S.; Long, S.B.; Beese, L.S. Crystallographic analysis reveals that anticancer clinical candidate L-778,123 inhibits protein farnesyltransferase and geranylgeranyltransferase-I by different binding modes (2004), Biochemistry, 43, 9000-9008.
Organisms: Rattus norvegicus
Inhibitors (-): L-778,123
Crystal structure: low-affinity ternary complex of L-778,123 bound in GGTase-I peptide-binding site and geranylgeranyl diphosphate bound in the lipid-binding site and complex of GGTase-I with L-778,123 and a sulfate anion
Names used: GGTase-I

Taylor, J.S.; Reid, T.S.; Terry, K.L.; Casey, P.J.; Beese, L.S. Structure of mammalian protein geranylgeranyltransferase type-I (2003), EMBO J., 22, 5963-5974.
Organisms: Rattus norvegicus
Natural substrates and products: geranylgeranyl diphosphate + protein-cysteine -> S-geranylgeranyl-protein + diphosphate (GGTase-I catalyzes C-terminal lipidation of more than 100 proteins, including many GTP-binding regulatory proteins)
Substrates and products: geranylgeranyl diphosphate + protein-cysteine -> S-geranylgeranyl-protein + diphosphate
Metals and ions: Zinc (all of the GGTase-I complexes contain a zinc ion bound at full occupancy with a B-factor comparable with the surrounding protein residues. The zinc ion is coordinated by three residues, Asp269b, Cys271b and His321b)
Crystal structure: 1. binary complex with geranylgeranyl diphosphate, 2. ternary complex with a non-hydrolyzable geranylgeranyl diphosphate analog and CaaX peptide, 3. binary complex with prenyl-peptide product and 4. ternary complex with prenylated product and geranylgeranyl diphosphate. GGTase-I crystals belong to the I222 space group, with three complete 91 kDa heterodimers in the asymmetric unit. GGTase-I crystals are grown at 17°C in hanging drops using equal volumes of protein and reservoir solution (1.3 M (NH4)2SO4, 175 mM Na3 citrate pH 6.5, 20 mM dithiothreitol and 100 mM MES pH 6.3)

Maurer-Stroh, S.; Washietl, S.; Eisenhaber, F. Protein prenyltransferases (2003), Genome Biol., 4, 212.
Organisms: Homo sapiens
Natural substrates and products: farnesyl diphosphate + protein-cysteine -> S-farnesyl protein + diphosphate (the enzyme catalyzes postttranslational modification of proteins, the farnesyl moieties attached to the substrates are direcly involved in protein-protein interactions as well as in protein-membrane interactions); geranylgeranyl diphosphate + protein-cysteine -> S-geranylgeranyl protein + diphosphate (the enzyme catalyzes posttranslational modification of proteins, the farnesyl moieties attached to the substrates are direcly involved in protein-protein interactions as well as in protein-membrane interactions)
Substrates and products: farnesyl diphosphate + protein-cysteine -> S-farnesyl protein + diphosphate (substrate motif: carboxy-terminal -Ca1a2X box); geranylgeranyl diphosphate + protein-cysteine -> S-geranylgeranyl-protein + diphosphate (substrate motif: carboxy-terminal -Ca1a2X box)
Names used: geranylgeranyltransferase I; GGT I

Hartman, H.L.; Bowers, K.E.; Fierke, C.A. Lysine beta311 of protein geranylgeranyltransferase type I partially replaces magnesium (2004), J. Biol. Chem., 279, 30546-30553.
Organisms: Rattus norvegicus
Metals and ions: Mg2+ (prenylation rate constant of wild type enzyme is not dependent on Mg2+ and is about 20fold slower than the maximal rate constant catalyzed by protein farnesyltransferase. Prenylation rate constant in mutant Kbeta311A or Kbeta311D decreases in absence of magnesium 941fold without significantly affecting the binding affinityof either substrate. Furthermore, the geranylgeranylation rate constant is enhanced by the addition of Mg2+ for Kbeta311A and Kbeta311D GGTase I 25-fold compared with wild type GGTase I. These results demonstrate that lysine beta311 of GGTase I partially replaces the catalytic function of Mg2+ observed in protein farnesyltransferase)
Variants: Kbeta311A (mutation decreases prenylation rate constant in absence of Mg2+. Addition of Mg2+ increases geranylgeranylation rate constant); Kbeta311D (mutation decreases prenylation rate constant in absence of Mg2+. Addition of Mg2+ increases geranylgeranylation rate constant)
Names used: geranylgeranyltransferase type I

Johnson, C.D.; Chary, S.N.; Chernoff, E.A.; Zeng, Q.; Running, M.P.; Crowell, D.N. Protein geranylgeranyltransferase I is involved in specific aspects of abscisic acid and auxin signaling in Arabidopsis (2005), Plant Physiol., 139, 722-733.
Organisms: Arabidopsis thaliana
Natural substrates and products: geranylgeranyl diphosphate + protein-cysteine -> S-geranylgeranyl-protein + diphosphate (the enzyme negatively regulates abscisic acid signaling in guard cells. The enzyme is specifically involved in negative regulation of auxin-induced lateral root initiation)
Names used: PGGT I

Courdavault, V.; Burlat, V.; St-Pierre, B.; Giglioli-Guivarc'h, N. Characterisation of CaaX-prenyltransferases in Catharanthus roseus: relationships with the expression of genes involved in the early stages of monoterpenoid biosynthetic pathway (2005), Plant Sci., 168, 1097-1107.
Organisms: Catharanthus roseus
Protein: GGT_IB (Q6EMC1), FTA/GGT_IA (Q6EZ49) (GGT_IB (Q6EMC1): beta-subunit; FTA/GGT_IA (Q6EZ49): alpha-subunit)
Names used: PGGT-I

Hartman, H.L.; Hicks, K.A.; Fierke, C.A. Peptide specificity of protein prenyltransferases is determined mainly by reactivity rather than binding affinity (2005), Biochemistry, 44, 15314-15324.
Organisms: Escherichia coli
Substrates and products: geranylgeranyl diphosphate + Ki-Ras4B -> diphosphate + S-geranylgeranyl-Ki-Ras4B; geranylgeranyl diphosphate + Thr-Lys-Cys-Val-Ile-Ala -> diphosphate + Thr-Lys-(S-geranylgeranyl)-Cys-Val-Ile-Ala; geranylgeranyl diphosphate + Thr-Lys-Cys-Val-Ile-Arg -> diphosphate + Thr-Lys-(S-geranylgeranyl)-Cys-Val-Ile-Arg; geranylgeranyl diphosphate + Thr-Lys-Cys-Val-Ile-Asn -> diphosphate + Thr-Lys-(S-geranylgeranyl)-Cys-Val-Ile-Asn; geranylgeranyl diphosphate + Thr-Lys-Cys-Val-Ile-Asp -> diphosphate + Thr-Lys-(S-geranylgeranyl)-Cys-Val-Ile-Asp; geranylgeranyl diphosphate + Thr-Lys-Cys-Val-Ile-Cys -> diphosphate + Thr-Lys-(S-geranylgeranyl)-Cys-Val-Ile-Cys; geranylgeranyl diphosphate + Thr-Lys-Cys-Val-Ile-Gln -> diphosphate + Thr-Lys-(S-geranylgeranyl)-Cys-Val-Ile-Gln; geranylgeranyl diphosphate + Thr-Lys-Cys-Val-Ile-Ile -> diphosphate + Thr-Lys-(S-geranylgeranyl)-Cys-Val-Ile-Ile; geranylgeranyl diphosphate + Thr-Lys-Cys-Val-Ile-Leu -> diphosphate + Thr-Lys-(S-geranylgeranyl)-Cys-Val-Ile-Leu; geranylgeranyl diphosphate + Thr-Lys-Cys-Val-Ile-Met -> diphosphate + Thr-Lys-(S-geranylgeranyl)-Cys-Val-Ile-Met; geranylgeranyl diphosphate + Thr-Lys-Cys-Val-Ile-Phe -> diphosphate + Thr-Lys-(S-geranylgeranyl)-Cys-Val-Ile-Phe; geranylgeranyl diphosphate + Thr-Lys-Cys-Val-Ile-Ser -> diphosphate + Thr-Lys-(S-geranylgeranyl)-Cys-Val-Ile-Ser; geranylgeranyl diphosphate + Thr-Lys-Cys-Val-Ile-Thr -> diphosphate + Thr-Lys-(S-geranylgeranyl)-Cys-Val-Ile-Thr; geranylgeranyl diphosphate + Thr-Lys-Cys-Val-Ile-Tyr -> diphosphate + Thr-Lys-(S-geranylgeranyl)-Cys-Val-Ile-Tyr; geranylgeranyl diphosphate + Thr-Lys-Cys-Val-Ile-Val -> diphosphate + Thr-Lys-(S-geranylgeranyl)-Cys-Val-Ile-Val
kcat: 0.001 s-1 for Thr-Lys-Cys-Val-Ile-Ser (in 50 mM Tris-HCl, 5 mM dithiothreitol, 5 mM MgCl2, and 0.01 mM ZnCl2); 0.001 s-1 for Thr-Lys-Cys-Val-Ile-Ala (in 50 mM Tris-HCl, 5 mM dithiothreitol, 5 mM MgCl2, and 0.01 mM ZnCl2); 0.001 s-1 for Thr-Lys-Cys-Val-Ile-Asp (in 50 mM Tris-HCl, 5 mM dithiothreitol, 5 mM MgCl2, and 0.01 mM ZnCl2); 0.001 s-1 for Thr-Lys-Cys-Val-Ile-Asn (in 50 mM Tris-HCl, 5 mM dithiothreitol, 5 mM MgCl2, and 0.01 mM ZnCl2); 0.001 s-1 for Thr-Lys-Cys-Val-Ile-Gln (in 50 mM Tris-HCl, 5 mM dithiothreitol, 5 mM MgCl2, and 0.01 mM ZnCl2); 0.001 s-1 for Thr-Lys-Cys-Val-Ile-Arg (in 50 mM Tris-HCl, 5 mM dithiothreitol, 5 mM MgCl2, and 0.01 mM ZnCl2); 0.001 s-1 for Thr-Lys-Cys-Val-Ile-Thr (in 50 mM Tris-HCl, 5 mM dithiothreitol, 5 mM MgCl2, and 0.01 mM ZnCl2); 0.0063 s-1 for Thr-Lys-Cys-Val-Ile-Cys (in 50 mM Tris-HCl, 5 mM dithiothreitol, 5 mM MgCl2, and 0.01 mM ZnCl2); 0.022 s-1 for Thr-Lys-Cys-Val-Ile-Tyr (in 50 mM Tris-HCl, 5 mM dithiothreitol, 5 mM MgCl2, and 0.01 mM ZnCl2); 0.048 s-1 for Thr-Lys-Cys-Val-Ile-Ile (in 50 mM Tris-HCl, 5 mM dithiothreitol, 5 mM MgCl2, and 0.01 mM ZnCl2); 0.06 s-1 for Thr-Lys-Cys-Val-Ile-Phe (in 50 mM Tris-HCl, 5 mM dithiothreitol, 5 mM MgCl2, and 0.01 mM ZnCl2); 0.082 s-1 for Thr-Lys-Cys-Val-Ile-Met (in 50 mM Tris-HCl, 5 mM dithiothreitol, 5 mM MgCl2, and 0.01 mM ZnCl2); 0.088 s-1 for Thr-Lys-Cys-Val-Ile-Leu (in 50 mM Tris-HCl, 5 mM dithiothreitol, 5 mM MgCl2, and 0.01 mM ZnCl2); 0.107 s-1 for Thr-Lys-Cys-Val-Ile-Val (in 50 mM Tris-HCl, 5 mM dithiothreitol, 5 mM MgCl2, and 0.01 mM ZnCl2)
Cloning: expressed in Escherichia coli strain BL21(DE3) GGPT/pET23a
Names used: GGTaseI; protein geranylgeranyltransferase type I

Hicks, K.A.; Hartman, H.L.; Fierke, C.A. Upstream polybasic region in peptides enhances dual specificity for prenylation by both farnesyltransferase and geranylgeranyltransferase type I (2005), Biochemistry, 44, 15325-15333.
Organisms: Escherichia coli
Substrates and products: geranylgeranyl diphosphate + dansyl-Thr-Lys-Cys-Val-Ile-Met -> diphosphate + dansyl-Thr-Lys-(S-geranylgeranyl)-Cys-Val-Ile-Met
Metals and ions: Zn2+ (catalytic zinc ion coordinates the thiol of the peptide substrate)
Names used: geranylgeranyltransferase type I; GGTaseI

Terry, K.L.; Casey, P.J.; Beese, L.S. Conversion of protein farnesyltransferase to a geranylgeranyltransferase (2006), Biochemistry, 45, 9746-9755.
Organisms: Homo sapiens
Substrates and products: geranylgeranyl diphosphate + Asp-Asp-Pro-Thr-Ala-Ser-Ala-Cys-Val-Leu-Leu -> Asp-Asp-Pro-Thr-Ala-Ser-Ala-(S-geranylgeranyl)-Cys-Val-Leu-Leu + diphosphate; geranylgeranyl diphosphate + protein-cysteine -> S-geranylgeranyl-protein + diphosphate
KM: 0.00000133 mM for Asp-Asp-Pro-Thr-Ala-Ser-Ala-Cys-Val-Leu-Leu (at 30°C); 0.00003934 mM for geranylgeranyl diphosphate (at 30°C)
kcat: 0.021 s-1 for geranylgeranyl diphosphate (at 30°C); 0.021 s-1 for Asp-Asp-Pro-Thr-Ala-Ser-Ala-Cys-Val-Leu-Leu (at 30°C)
Names used: PGGTase-I; protein geranylgeranyltransferase type-I

Carrico, D.; Blaskovich, M.A.; Bucher, C.J.; Sebti, S.M.; Hamilton, A.D. Design, synthesis, and evaluation of potent and selective benzoyleneurea-based inhibitors of protein geranylgeranyltransferase-I (2005), Bioorg. Med. Chem., 13, 677-688.
Organisms: Homo sapiens
Substrates and products: geranylgeranyl diphosphate + H-Ras-CVLL -> S-geranylgeranyl-protein + ?
Inhibitors (-): 1-{2-[3-(1H-imidazol-4-ylmethyl)-2,4-dioxo-3,4-dihydro-2H-quinazolin-1-yl]-acetylamino}-cyclohexanecarboxylic acid (IC50: 6525 nM); 1-{2-[3-(1H-imidazol-4-ylmethyl)-2,4-dioxo-3,4-dihydro-2H-quinazolin-1-yl]-acetylamino}-cyclohexanecarboxylic acid methyl ester (IC50: above 0.01 mM); 2-aryl-4-aminobenzoic acid (IC50: 21 nM); 2-[3-(1H-imidazol-4-ylmethyl)-2,4-dioxo-3,4-dihydro-2H-quinazolin-1-yl]-N-(3-methyl-butyl)-acetamide (IC50: above 0.01 mM); 2-{2-[3-(1H-imidazol-4-ylmethyl)-2,4-dioxo-3,4-dihydro-2H-quinazolin-1-yl] acetylamino}-4-methyl-pentanoic acid methyl ester (IC50: above 0.01 mM); 2-{2-[3-(1H-imidazol-4-ylmethyl)-2,4-dioxo-3,4-dihydro-2H-quinazolin-1-yl]-acetylamino}-3-phenyl-propionic acid (IC50: 0.0063 mM; IC50: 170 nM); 2-{2-[3-(1H-imidazol-4-ylmethyl)-2,4-dioxo-3,4-dihydro-2H-quinazolin-1-yl]-acetylamino}-3-phenyl-propionic acid methyl ester (IC50: 4500 nM; IC50: above 0.01 mM); 2-{2-[3-(1H-imidazol-4-ylmethyl)-2,4-dioxo-3,4-dihydro-2H-quinazolin-1-yl]-acetylamino}-4-methyl-pentanoic acid (IC50: 2700 nM; IC50: 580 nM); 2-{2-[3-(1H-imidazol-4-ylmethyl)-2,4-dioxo-3,4-dihydro-2H-quinazolin-1-yl]-acetylamino}-4-methyl-pentanoic acid methyl ester (IC50: above 0.01 mM); 2-{2-[3-(1H-imidazol-4-ylmethyl)-2,4-dioxo-3,4-dihydro-2H-quinazolin-1-yl]-acetylamino}-4-methylsulfanyl-butyric acid (IC50: 3350 nM); 2-{2-[3-(1H-imidazol-4-ylmethyl)-2,4-dioxo-3,4-dihydro-2H-quinazolin-1-yl]-acetylamino}-4-methylsulfanyl-butyric acid methyl ester (IC50: above 0.01 mM); [3-(1H-imidazol-4-ylmethyl)-2,4-dioxo-3,4-dihydro-2H-quinazolin-1-yl]-acetic acid benzyl ester (IC50: above 0.01 mM); {2-[3-(1H-imidazol-4-ylmethyl)-2,4-dioxo-3,4-dihydro-2H-quinazolin-1-yl]-acetylamino}-acetic acid (IC50: above 0.01 mM); {2-[3-(1H-imidazol-4-ylmethyl)-2,4-dioxo-3,4-dihydro-2H-quinazolin-1-yl]-acetylamino}-acetic acid methyl ester (IC50: above 0.01 mM)
IC50: 0.000021 mM for 2-aryl-4-aminobenzoic acid (IC50: 21 nM); 0.00017 mM for 2-{2-[3-(1H-imidazol-4-ylmethyl)-2,4-dioxo-3,4-dihydro-2H-quinazolin-1-yl]-acetylamino}-3-phenyl-propionic acid (IC50: 170 nM); 0.00058 mM for 2-{2-[3-(1H-imidazol-4-ylmethyl)-2,4-dioxo-3,4-dihydro-2H-quinazolin-1-yl]-acetylamino}-4-methyl-pentanoic acid (IC50: 580 nM); 0.0027 mM for 2-{2-[3-(1H-imidazol-4-ylmethyl)-2,4-dioxo-3,4-dihydro-2H-quinazolin-1-yl]-acetylamino}-4-methyl-pentanoic acid (IC50: 2700 nM); 0.00335 mM for 2-{2-[3-(1H-imidazol-4-ylmethyl)-2,4-dioxo-3,4-dihydro-2H-quinazolin-1-yl]-acetylamino}-4-methylsulfanyl-butyric acid (IC50: 3350 nM); 0.0045 mM for 2-{2-[3-(1H-imidazol-4-ylmethyl)-2,4-dioxo-3,4-dihydro-2H-quinazolin-1-yl]-acetylamino}-3-phenyl-propionic acid methyl ester (IC50: 4500 nM); 0.0063 mM for 2-{2-[3-(1H-imidazol-4-ylmethyl)-2,4-dioxo-3,4-dihydro-2H-quinazolin-1-yl]-acetylamino}-3-phenyl-propionic acid (IC50: 0.0063 mM); 0.006525 mM for 1-{2-[3-(1H-imidazol-4-ylmethyl)-2,4-dioxo-3,4-dihydro-2H-quinazolin-1-yl]-acetylamino}-cyclohexanecarboxylic acid (IC50: 6525 nM); 0.01 mM for 2-{2-[3-(1H-imidazol-4-ylmethyl)-2,4-dioxo-3,4-dihydro-2H-quinazolin-1-yl]-acetylamino}-3-phenyl-propionic acid methyl ester (IC50: above 0.01 mM); 0.01 mM for 2-{2-[3-(1H-imidazol-4-ylmethyl)-2,4-dioxo-3,4-dihydro-2H-quinazolin-1-yl]-acetylamino}-4-methyl-pentanoic acid methyl ester (IC50: above 0.01 mM); 0.01 mM for 2-{2-[3-(1H-imidazol-4-ylmethyl)-2,4-dioxo-3,4-dihydro-2H-quinazolin-1-yl] acetylamino}-4-methyl-pentanoic acid methyl ester (IC50: above 0.01 mM); 0.01 mM for 1-{2-[3-(1H-imidazol-4-ylmethyl)-2,4-dioxo-3,4-dihydro-2H-quinazolin-1-yl]-acetylamino}-cyclohexanecarboxylic acid methyl ester (IC50: above 0.01 mM); 0.01 mM for 2-{2-[3-(1H-imidazol-4-ylmethyl)-2,4-dioxo-3,4-dihydro-2H-quinazolin-1-yl]-acetylamino}-4-methylsulfanyl-butyric acid methyl ester (IC50: above 0.01 mM); 0.01 mM for {2-[3-(1H-imidazol-4-ylmethyl)-2,4-dioxo-3,4-dihydro-2H-quinazolin-1-yl]-acetylamino}-acetic acid (IC50: above 0.01 mM); 0.01 mM for {2-[3-(1H-imidazol-4-ylmethyl)-2,4-dioxo-3,4-dihydro-2H-quinazolin-1-yl]-acetylamino}-acetic acid methyl ester (IC50: above 0.01 mM); 0.01 mM for [3-(1H-imidazol-4-ylmethyl)-2,4-dioxo-3,4-dihydro-2H-quinazolin-1-yl]-acetic acid benzyl ester (IC50: above 0.01 mM); 0.01 mM for 2-[3-(1H-imidazol-4-ylmethyl)-2,4-dioxo-3,4-dihydro-2H-quinazolin-1-yl]-N-(3-methyl-butyl)-acetamide (IC50: above 0.01 mM)
Application: medicine (potential target in anticancer drug research)
Names used: PGGTase-I; protein geranylgeranyltransferase-I

Epifano, F.; Curini, M.; Genovese, S.; Blaskovich, M.; Hamilton, A.; Sebti, S.M. Prenyloxyphenylpropanoids as novel lead compounds for the selective inhibition of geranylgeranyl transferase I (2007), Bioorg. Med. Chem. Lett., 17, 2639-2642.
Organisms: Homo sapiens
Activators (+): 7-isopentenyloxycoumarin (0.1 mM, 10.3% activation)
Inhibitors (-): 3-(4'-farnesyloxy-3'-methoxyphenyl)-2-trans propenoic acid (0.1 mM, 83.9% inhibition); 3-(4'-farnesyloxy-3'-OH-phenyl)-2-trans propenoic acid (0.1 mM, 93.5% inhibition); 3-(4'-geranyloxy-3'-methoxyphenyl)-2-trans propenoic acid (0.1 mM, 78.6% inhibition); 3-(4'-geranyloxy-3'-methoxyphenyl)-2-trans propenoic acid ethyl ester (0.1 mM, 3% inhibition); 3-(4'-geranyloxy-3'-OH-phenyl)-2-trans propenoic acid (0.1 mM, 72.4% inhibition); 3-(4'-geranyloxy-3'-OH-phenyl)-2-trans propenoic acid ethyl ester (0.1 mM, 7.5% inhibition); 3-(4'-isopentenyloxy-3'-OH-phenyl)-2-trans propenoic acid (0.1 mM, 46.4% inhibition); auraptene (0.1 mM, 18.6% inhibition); boropinic acid (0.1 mM, 31% inhibition); collinin (0.1 mM, 34.2% inhibition); not inhibited by valencic acid, 4'-geranyloxybenzoic acid, 4-isopentenyloxy-3-methoxy benzoic acid, and 4-geranyloxy-3-methoxy benzoic acid; umbelliprenine (0.1 mM, 13.4% inhibition)
Names used: geranylgeranyltransferase I; GGTase I

Dursina, B.; Reents, R.; Delon, C.; Wu, Y.; Kulharia, M.; Thutewohl, M.; Veligodsky, A.; Kalinin, A.; Evstifeev, V.; Ciobanu, D.; Szedlacsek, S.E.; Waldmann, H.; Goody, R.S.; Alexandrov, K. Identification and specificity profiling of protein prenyltransferase inhibitors using new fluorescent phosphoisoprenoids (2006), J. Am. Chem. Soc., 128, 2822-2835.
Organisms: Homo sapiens
Substrates and products: 3,7,11-trimethyl-12-(7-nitro-benzo[1,2,5]-oxadiazo-4-ylamino)-dodeca-2,6,10-trien-1-diphosphate + GST-RhoA -> diphosphate + ?; 3,7-dimethyl-8-(7-nitro-benzo[1,2,5]oxadiazol-4-ylamino)-octa-2,6-diene-1-diphosphate + GST-RhoA -> diphosphate + ?; geranylgeranyl diphosphate + GST-RhoA -> diphosphate + GST-S-geranylgeranyl-RhoA
KM: 0.00003 mM for 3,7,11-trimethyl-12-(7-nitro-benzo[1,2,5]-oxadiazo-4-ylamino)-dodeca-2,6,10-trien-1-diphosphate; 0.042 mM for GST-RhoA
kcat: 0.08 s-1 for GST-RhoA; 0.08 s-1 for 3,7,11-trimethyl-12-(7-nitro-benzo[1,2,5]-oxadiazo-4-ylamino)-dodeca-2,6,10-trien-1-diphosphate
Names used: PGGTase-I; protein geranylgeranyltransferase type-I

Castellano, S.; Fiji, H.D.; Kinderman, S.S.; Watanabe, M.; de Leon, P.; Tamanoi, F.; Kwon, O. Small-molecule inhibitors of protein geranylgeranyltransferase type I (2007), J. Am. Chem. Soc., 129, 5843-5845.
Organisms: Homo sapiens
Substrates and products: geranylgeranyl diphosphate + Ki-Ras4B -> diphosphate + S-geranylgeranyl-Ki-Ras4B; geranylgeranyl diphosphate + RhoA -> diphosphate + S-geranylgeranyl-RhoA
Inhibitors (-): (2S,5R)-5-ethyl-2-(4-fluorophenyl)-1-tosyl-2,5-dihydro-1H-pyrrole-3-carboxylic acid (IC50: 0.2 mM using RhoA as a substrate, IC50: 0.25 mM using Ki-Ras4B as a substrate); (2S,5S)-5-tert-butyl-2-(4-chlorophenyl)-1-[(2-methylphenyl)sulfonyl]-2,5-dihydro-1H-pyrrole-3-carboxylic acid (IC50: 0.0005 mM using RhoA as a substrate, IC50: 0.0009 mM using Ki-Ras4B as a substrate); (2S,6S)-2,6-bis(4-chlorophenyl)-1-[(2-methylphenyl)sulfonyl]-1,2,5,6-tetrahydropyridine-3-carboxylic acid (IC50: 0.0003 mM using RhoA as a substrate, IC50: 0.002 mM using Ki-Ras4B as a substrate); (2S,6S)-6-(4-fluorophenyl)-1-[(4-methylphenyl)sulfonyl]-2-phenyl-1,2,5,6-tetrahydropyridine-3-carboxylic acid (IC50: 0.12 mM using RhoA as a substrate, IC50: 0.08 mM using Ki-Ras4B as a substrate)
IC50: 0.0009-4 mM for (2S,5S)-5-tert-butyl-2-(4-chlorophenyl)-1-[(2-methylphenyl)sulfonyl]-2,5-dihydro-1H-pyrrole-3-carboxylic acid (IC50: 0.0005 mM using RhoA as a substrate, IC50: 0.0009 mM using Ki-Ras4B as a substrate); 0.002-4 mM for (2S,6S)-2,6-bis(4-chlorophenyl)-1-[(2-methylphenyl)sulfonyl]-1,2,5,6-tetrahydropyridine-3-carboxylic acid (IC50: 0.0003 mM using RhoA as a substrate, IC50: 0.002 mM using Ki-Ras4B as a substrate); 0.08-4 mM for (2S,6S)-6-(4-fluorophenyl)-1-[(4-methylphenyl)sulfonyl]-2-phenyl-1,2,5,6-tetrahydropyridine-3-carboxylic acid (IC50: 0.12 mM using RhoA as a substrate, IC50: 0.08 mM using Ki-Ras4B as a substrate); 0.25-4 mM for (2S,5R)-5-ethyl-2-(4-fluorophenyl)-1-tosyl-2,5-dihydro-1H-pyrrole-3-carboxylic acid (IC50: 0.2 mM using RhoA as a substrate, IC50: 0.25 mM using Ki-Ras4B as a substrate)
Names used: GGTase-I; protein geranylgeranyltransferase type I

Philips, M.R.; Cox, A.D. Geranylgeranyltransferase I as a target for anti-cancer drugs (2007), J. Clin. Invest., 117, 1223-1225.
Organisms: Mus musculus
Substrates and products: geranylgeranyl diphosphate + protein-cysteine -> S-geranylgeranyl-protein + diphosphate
Localisation: cytosol
Source tissue: fibroblast; lung
Subunits: heterodimer
Application: medicine (target for anti-cancer drugs)
Names used: geranylgeranyltransferase type I; GGTase-I

Lane, K.T.; Beese, L.S. Thematic review series: lipid posttranslational modifications. Structural biology of protein farnesyltransferase and geranylgeranyltransferase type I (2006), J. Lipid Res., 47, 681-699.
Organisms: Rattus norvegicus
Substrates and products: geranylgeranyl diphosphate + Cys-Val-Leu-Leu -> S-geranylgeranyl-Cys-Val-Leu-Leu + diphosphate; geranylgeranyl diphosphate + Cys-Val-Leu-Ser -> S-geranylgeranyl-Cys-Val-Leu-Ser + diphosphate
Metals and ions: Zn2+ (required for catalysis and peptide binding, one zinc ion per protein dimer)
Inhibitors (-): L-778,123
Subunits: heterodimer (1 * 43000 + 1 * 48000)
Molecular weight: 43000 Da (1 * 43000 + 1 * 48000); 48000 Da (1 * 43000 + 1 * 48000)
Names used: geranylgeranyltransferase type I; GGTase-I

Machida, S.; Usuba, K.; Blaskovich, M.A.; Yano, A.; Harada, K.; Sebti, S.M.; Kato, N.; Ohkanda, J. Module assembly for protein-surface recognition: geranylgeranyltransferase I bivalent inhibitors for simultaneous targeting of interior and exterior protein surfaces (2008), Chemistry, 14, 1392-1401.
Organisms: Homo sapiens, Rattus norvegicus
Protein: type I enzyme [Rattus norvegicus]
Substrates and products: geranylgeranyl diphosphate + N-dansyl-Gly-Cys-Val-Ile-Leu-OH -> ? [Rattus norvegicus]; geranylgeranyl diphosphate + protein-cysteine -> S-geranylgeranyl-protein + diphosphate [Homo sapiens]
Inhibitors (-): 11-aminoundecylcarbonyl-L-cysteinyl-L-valyl-L-isoleucyl-L-leucine (competitive. bivalent inhibitor for simultaneous recognition of both exteriorand interior protein surface. Not inhibitory against farnesyltransferase) [Rattus norvegicus]; L-cysteinyl-L-valyl-L-isoleucyl-L-leucine [Homo sapiens]; not inhibited by 3,4,5-tris(3-amino-4-phenyl-1-butoxy)benzoic acid methyl ester trifluoroacetate and mono(3,3',3''-(5-(methoxycarbonyl)benzene-1,2,3-triyl)tris(oxy)tripropan-1-aminium) mono(2,2,2-trifluoroacetate) [Homo sapiens]; N-(12-ammoniododecanoyl)-D-cysteinyl-L-valyl-L-isoleucyl-L-leucine trifluoroacetate [Homo sapiens]; N-(12-[[(3-[[(3R)-3-ammonio-4-phenylbutyl]oxy]-4,5-bis[[(3S)-3-ammonio-4-phenylbutyl]oxy]phenyl)carbonyl]amino]dodecanoyl)-L-cysteinyl-L-valyl-L-isoleucyl-L-leucine tris(trifluoroacetate) [Homo sapiens]; N-(4-[[(3-[[(3R)-3-ammonio-4-phenylbutyl]oxy]-4,5-bis[[(3S)-3-ammonio-4-phenylbutyl]oxy]phenyl)carbonyl]amino]butanoyl)-L-cysteinyl-L-valyl-L-isoleucyl-L-leucine tris(trifluoroacetate) [Homo sapiens]; N-[12-([[3,4,5-tris(3-ammoniopropoxy)phenyl]carbonyl]amino)dodecanoyl]-L-cysteinyl-L-valyl-L-isoleucyl-L-leucine tris(trifluoroacetate) [Homo sapiens]; N-[6-(3,4,5-tris(3-amino-1-propoxy)benzoylamino)-undecylcarbonyl]-L-cysteinyl-L-valyl-L-isoleucyl-L-leucine (competitive, bivalent inhibitor for simultaneous recognition of both exterior and interior protein surface. Not inhibitory against farnesyltransferase) [Rattus norvegicus]; N-[6-(3,4,5-tris(3-amino-4-phenyl-1-butoxy)benzoylamino)-hexylcarbonyl]-L-cysteinyl-L-valyl-L-isoleucyl-L-leucine trifluoroacetate [Homo sapiens]; N-[6-(3,4,5-tris(3-amino-4-phenyl-1-butoxy)benzoylamino)-propylcarbonyl]-L-cysteinyl-L-valyl-L-isoleucyl-L-leucine (bivalent inhibitor for simultaneous recognition of both exterior and interior protein surface. Not inhibitory against farnesyltransferase) [Rattus norvegicus]; N-[6-(3,4,5-tris(3-amino-4-phenyl-1-butoxy)benzoylamino)-undecylcarbonyl]-L-cysteinyl-L-valyl-L-isoleucyl-L-leucine (competitive, bivalent inhibitor for simultaneous recognition of both exterior and interior protein surface. Not inhibitory against farnesyltransferase) [Rattus norvegicus]
IC50: 0.0006 mM for N-[12-([[3,4,5-tris(3-ammoniopropoxy)phenyl]carbonyl]amino)dodecanoyl]-L-cysteinyl-L-valyl-L-isoleucyl-L-leucine tris(trifluoroacetate) [Homo sapiens]; 0.0006 mM for N-[6-(3,4,5-tris(3-amino-1-propoxy)benzoylamino)-undecylcarbonyl]-L-cysteinyl-L-valyl-L-isoleucyl-L-leucine [Rattus norvegicus]; 0.00064 mM for N-[6-(3,4,5-tris(3-amino-4-phenyl-1-butoxy)benzoylamino)-undecylcarbonyl]-L-cysteinyl-L-valyl-L-isoleucyl-L-leucine [Rattus norvegicus]; 0.00066 mM for N-(4-[[(3-[[(3R)-3-ammonio-4-phenylbutyl]oxy]-4,5-bis[[(3S)-3-ammonio-4-phenylbutyl]oxy]phenyl)carbonyl]amino]butanoyl)-L-cysteinyl-L-valyl-L-isoleucyl-L-leucine tris(trifluoroacetate) [Homo sapiens]; 0.00066 mM for N-[6-(3,4,5-tris(3-amino-4-phenyl-1-butoxy)benzoylamino)-propylcarbonyl]-L-cysteinyl-L-valyl-L-isoleucyl-L-leucine [Rattus norvegicus]; 0.00098 mM for N-[6-(3,4,5-tris(3-amino-4-phenyl-1-butoxy)benzoylamino)-undecylcarbonyl]-L-cysteinyl-L-valyl-L-isoleucyl-L-leucine [Rattus norvegicus]; 0.00098 mM for N-(12-[[(3-[[(3R)-3-ammonio-4-phenylbutyl]oxy]-4,5-bis[[(3S)-3-ammonio-4-phenylbutyl]oxy]phenyl)carbonyl]amino]dodecanoyl)-L-cysteinyl-L-valyl-L-isoleucyl-L-leucine tris(trifluoroacetate) [Homo sapiens]; 0.0014 mM for N-(12-ammoniododecanoyl)-D-cysteinyl-L-valyl-L-isoleucyl-L-leucine trifluoroacetate [Homo sapiens]; 0.0014 mM for 11-aminoundecylcarbonyl-L-cysteinyl-L-valyl-L-isoleucyl-L-leucine [Rattus norvegicus]; 0.0048 mM for L-cysteinyl-L-valyl-L-isoleucyl-L-leucine [Homo sapiens]
Cloning: expressed in Escherichia coli BL21 (DE3) and Sf9 insect cells [Homo sapiens]
Purification: nickel agarose resin chromatography [Homo sapiens]
Names used: geranylgeranyltransferase I [Homo sapiens]; GGTase (type I enzyme) [Rattus norvegicus]; GGTase I [Homo sapiens]

Hast, M.A.; Beese, L.S. Structure of protein geranylgeranyltransferase-I from the human pathogen Candida albicans complexed with a lipid substrate (2008), J. Biol. Chem., 283, 31933-31940.
Organisms: Candida albicans
Protein: RAM2 (Q9Y765)
Natural substrates and products: geranylgeranyl diphosphate + protein-cysteine -> S-geranylgeranyl-protein + diphosphate
Metals and ions: Mg2+ (for maximum reaction rate); Zn2+ (activating the cysteine thiolate of the substrate)
Subunits: heterodimer (1 * 37000 + 1 * 45000)
Molecular weight: 37000 Da (alpha-subunit); 45000 Da (beta-subunit); 82000 Da (heterodimer of the alpha and beta subunits)
Crystal structure: enzyme in complex with its substrate geranylgeranylpyrophosphate, hanging drop method, PCB buffer, pH 7.0 and 25% PEG 1500, cryoprotection in PCB vuffer, pH 7.0, 30% PEG 1500, and 10% ethylene glycol, flash frozen in liquid nitrogen, diffraction data collection at -173°C; hanging-drop method, crystal structure of GGTase-I in complex with its cognate lipid substrate, geranylgeranylpyrophosphate
Cloning: PCR-amplification and expression in Escherichia coli
Purification: centrifugation of cells, frozen paste resuspended in 20 mM Tris, pH 7.7 with 5 mM dithiothreitol, and 5 microM ZnCls, and protease inhibitor tablet, cells lysed with pressure homogenization, crude lysate clarified by centrifugation, applied to DEAE Sepharose column, fractionation with buffer and varying NaCl concentrations, pooling of fractions, addition of substrate geranylgeranylpyrophosphate to displace nonspecifically bound lipids, phenyl-Sepharose column fractionation with gradient of buffer with (NH4)2SO4, pooled fractions applied to Q-Sepharose column, fractionated with gradient of buffer and NaCl, concentration of active fractions, application to a 120-ml Superdex 16/10 gel filtration column, concentration of enzyme
Names used: CaGGTase-I; geranylgeranyltransferase-I; GGTase-I; protein geranylgeranyltransferase type I

Watanabe, M.; Fiji, H.D.; Guo, L.; Chan, L.; Kinderman, S.S.; Slamon, D.J.; Kwon, O.; Tamanoi, F. Inhibitors of protein geranylgeranyltransferase I and Rab geranylgeranyltransferase identified from a library of allenoate-derived compounds (2008), J. Biol. Chem., 283, 9571-9579.
Organisms: Rattus norvegicus
Substrates and products: geranylgeranyl diphosphate + protein-cysteine -> S-geranylgeranyl-protein + diphosphate
Inhibitors (-): (2R,3R,4S,5R)-2-(3,4-dichlorophenyl)-4-(hexylsulfanyl)-1-[(4-methylphenyl)sulfonyl]-5-propylpyrrolidine-3-carboxylic acid; (2R,3R,4S,5R)-2-(4-bromophenyl)-1-[(4-methylphenyl)sulfonyl]-4-(pentylsulfanyl)-5-propylpyrrolidine-3-carboxylic acid; (2R,3R,4S,5R)-2-(4-bromophenyl)-4-(hexylsulfanyl)-1-[(4-methylphenyl)sulfonyl]-5-propylpyrrolidine-3-carboxylic acid; (2R,3R,4S,5R)-2-(4-bromophenyl)-4-[(4-methoxyphenyl)sulfanyl]-1-[(4-methylphenyl)sulfonyl]-5-propylpyrrolidine-3-carboxylic acid; (2R,3R,4S,5R)-2-(4-bromophenyl)-5-ethyl-4-(hexylsulfanyl)-1-[(4-methylphenyl)sulfonyl]pyrrolidine-3-carboxylic acid; (2R,3R,4S,5R)-2-(4-bromophenyl)-5-hexyl-4-(hexylsulfanyl)-1-[(4-methylphenyl)sulfonyl]pyrrolidine-3-carboxylic acid; (2R,3R,4S,5R)-4-[(3-tert-butoxy-3-oxopropyl)sulfanyl]-2-(3-chlorophenyl)-5-(cyclopentylmethyl)-1-[(4-methylphenyl)sulfonyl]pyrrolidine-3-carboxylic acid; (2R,3R,4S,5R)-4-[(3-tert-butoxy-3-oxopropyl)sulfanyl]-2-(4-chlorophenyl)-1-[(4-chlorophenyl)sulfonyl]-5-(cyclopentylmethyl)pyrrolidine-3-carboxylic acid; (2R,3R,4S,5R)-4-[(3-tert-butoxy-3-oxopropyl)sulfanyl]-2-(4-chlorophenyl)-5-(cyclopentylmethyl)-1-(phenylsulfonyl)pyrrolidine-3-carboxylic acid; (2S,5S)-5-tert-butyl-2-(4-chlorophenyl)-1-[(2-methylphenyl)sulfonyl]-2,5-dihydro-1H-pyrrole-3-carboxylic acid
Cloning: expressed in Escherichia coli
Names used: GGTase-I

Yokoyama, K.; Gillespie, J.R.; Van Voorhis, W.C.; Buckner, F.S.; Gelb, M.H. Protein geranylgeranyltransferase-I of Trypanosoma cruzi (2008), Mol. Biochem. Parasitol., 157, 32-43.
Organisms: Trypanosoma cruzi
Protein: A7Y1U8
Substrates and products: geranylgeranyl diphosphate + protein-cysteine -> S-geranylgeranyl-protein + diphosphate; most of the CaaX-containing proteins with X= Leu and X= Met are good substrates of PGGT-I, whereas those with X= Phe are poor substrates for PGGT-I, Trypanosma cruzi j2 DNAJ protein, Trypanosoma cruzi PRL-1 protein tyrosine phosphatase, CHFM (a small GTPase like protein), and Trypanosoma cruzi Rho1 GTPase are no substrates for PGGT-I
Inhibitors (-): GGTI-2151 (16.3% inhibition at 50 nM); GGTI-2154 (14.7% inhibition at 50 nM); GGTI-DU40 (16.3% inhibition at 50 nM); the mammalian PGGT-I inhibitors GGTI-297 and FTI-276 have little effect on Trypanosoma cruzi PGGT-I activity
Localisation: cytosol
Source tissue: amastigote; epimastigote; trypomastigote
Subunits: dimer
Molecular weight: 42000 Da (beta subunit of PGGT-I, SDS-PAGE)
Cloning: expressed in Sf9 insect cells
Purification: Q-Sepharose HP column chromatography and Superdex 200 gel filtration
Names used: PGGT-I; protein geranylgeranyltransferase-I

Courdavault, V.; Burlat, V.; St-Pierre, B.; Giglioli-Guivarch, N. Proteins prenylated by type I protein geranylgeranyltransferase act positively on the jasmonate signalling pathway triggering the biosynthesis of monoterpene indole alkaloids in Catharanthus roseus (2009), Plant Cell Rep., 28, 83-93.
Organisms: Catharanthus roseus
Substrates and products: geranylgeranyl diphosphate + protein-cysteine -> S-geranylgeranyl-protein + diphosphate
Activators (+): PGGT-I is specifically required for the jasmonic acid signalling triggering octadecanoid-derivative responsive Catharanthus AP2 domain 3 expression
Names used: PGGT-I; type I protein geranylgeranyltransferase

Suzuki, T.; Ito, M.; Ezure, T.; Shikata, M.; Ando, E.; Utsumi, T.; Tsunasawa, S.; Nishimura, O. Protein prenylation in an insect cell-free protein synthesis system and identification of products by mass spectrometry (2007), Proteomics, 7, 1942-1950.
Organisms: Homo sapiens
Substrates and products: geranylgeranyl diphosphate + rhoC protein -> S-geranylgeranyl-protein + diphosphate
Names used: geranylgeranyltransferase I; GGTase I